A human disease entry

Genes:
  ZBTB20 (zinc finger and BTB domain containing 20)

Name of this disease: Primrose syndrome
KEGG disease H02249
Category: Congenital malformation

Primrose syndrome (PRIMS) is a rare genetic disorder, characterized by dysmorphic facial features, macrocephaly, and intellectual disability, as well as large body size, height and weight, and calcified pinnae. Recently, mutations in ZBTB20, coding for a zing finger protein, have been identified in PRIMS patients.

Classification:
  Human diseases in ICD-11 classification > 20 Developmental anomalies > Multiple developmental anomalies or syndromes > LD2F  Syndromes with multiple structural anomalies, without predominant body system involvement

Cross-references:
  ICD-11: LD2F.1Y
  MeSH: C536420
  OMIM: 259050

References:
  Mattioli F et al. Novel de novo mutations in ZBTB20 in Primrose syndrome with congenital hypothyroidism. Am J Med Genet A 170:1626-9 (2016) doi:10.1002/ajmg.a.37645
  Cordeddu V et al. Mutations in ZBTB20 cause Primrose syndrome. Nat Genet 46:815-7 (2014) doi:10.1038/ng.3035
